A drug

[Properties]
  Formula: C22H30N2
  Exact mass: 322.2409
  Mol weight: 322.49

[Efficacy]
  Antiarrhythmic, Sodium channel blocker

[Targets]
  SCN1A
  SCN2A
  SCN3A
  SCN4A
  SCN5A
  SCN8A
  SCN9A
  SCN10A
  SCN11A

[Metabolism]
  Enzyme: CYP2D6

[Interactions]
  Drug interaction

[Class]
  Cardiovascular agent
  DG01653  Antiarrhythmics
  DG01652  Class I antiarrhythmic agent
  DG01651  Class Ib antiarrhythmic agent
  Metabolizing enzyme substrate
  DG01644  CYP2D6 substrate

This drug is Aprindine (USAN/INN).
KEGG drug D02969

[Classification]
  Anatomical Therapeutic Chemical (ATC) classification > C CARDIOVASCULAR SYSTEM > C01 CARDIAC THERAPY > C01B ANTIARRHYTHMICS, CLASS I AND III > C01BB Antiarrhythmics, class Ib > C01BB04 Aprindine
  Drug groups > Cardiovascular agent > DG01653  Antiarrhythmics > DG01652  Class I antiarrhythmic agent > DG01651  Class Ib antiarrhythmic agent > DG00199  Aprindine
  Drug groups > Metabolizing enzyme substrate > DG01644  CYP2D6 substrate > DG00199  Aprindine
  Target-based classification of drugs > Ion channels > Voltage-gated ion channels > Sodium channels > SCN1A
  Target-based classification of drugs > Ion channels > Voltage-gated ion channels > Sodium channels > SCN2A
  Target-based classification of drugs > Ion channels > Voltage-gated ion channels > Sodium channels > SCN3A
  Target-based classification of drugs > Ion channels > Voltage-gated ion channels > Sodium channels > SCN4A
  Target-based classification of drugs > Ion channels > Voltage-gated ion channels > Sodium channels > SCN5A
  Target-based classification of drugs > Ion channels > Voltage-gated ion channels > Sodium channels > SCN8A
  Target-based classification of drugs > Ion channels > Voltage-gated ion channels > Sodium channels > SCN9A
  Target-based classification of drugs > Ion channels > Voltage-gated ion channels > Sodium channels > SCN10A
  Target-based classification of drugs > Ion channels > Voltage-gated ion channels > Sodium channels > SCN11A
  Drug metabolizing enzymes and transporters [br08309.html] > Drug metabolizing enzymes

[Comment]
  ATC code: C01BB04
  Chemical structure group: DG00199
  Product (DG00199): D01326<JP>

[Cross-references]
  CAS: 37640-71-4
  PubChem: 17397126
  LigandBox: D02969
  NIKKAJI: J19.264C
